6-phosphofructokinase isozyme 1 (pfkA, b3916, UniProt P0A796); also called 6-phosphofructokinase isozyme I, Phosphofructokinase 1, Phosphohexokinase 1

Organism: Escherichia coli K-12 MG1655
EC: 2.7.1.11
Location: Cytoplasm
General function: Involved in ATP binding
Specific function: ATP + D-fructose 6-phosphate = ADP + D- fructose 1,6-bisphosphate

Reactions
Fructose 6-phosphate + Adenosine triphosphate => Fructose 1,6-bisphosphate + Adenosine diphosphate + Hydrogen ion + ADP
D-Sedoheptulose 7-phosphate + Adenosine triphosphate => Sedoheptulose 1,7-bisphosphate + ADP + Hydrogen ion

Pathways
Galactose metabolism (PW000821); Sedoheptulose Bisphosphate Bypass (PW002098); glycerol metabolism (PW000914); glycerol metabolism II (PW000915); glycerol metabolism III (sn-glycero-3-phosphoethanolamine) (PW000916); glycerol metabolism IV (glycerophosphoglycerol) (PW000917); glycerol metabolism V (glycerophosphoserine) (PW000918); glycolysis and pyruvate dehydrogenase (PW000785)

Metabolites
Adenosine triphosphate; ADP; beta-D-Fructose 1,6-bisphosphate; beta-D-Fructose 6-phosphate; CDP; Cytidine triphosphate; D-Sedoheptulose 7-phosphate; D-Tagatose 1,6-bisphosphate; D-Tagatose 6-phosphate; Fructose 1,6-bisphosphate; Fructose 6-phosphate; Hydrogen ion; IDP; Inosine triphosphate; Sedoheptulose 1,7-bisphosphate; Uridine 5'-diphosphate; Uridine triphosphate

Gene Ontology
Component: 6-phosphofructokinase complex; macromolecular complex; protein complex
Function: 6-phosphofructokinase activity; adenyl nucleotide binding; adenyl ribonucleotide binding; ATP binding; binding; catalytic activity; nucleoside binding; phosphofructokinase activity; phosphotransferase activity, alcohol group as acceptor; purine nucleoside binding; transferase activity; transferase activity, transferring phosphorus-containing groups
Process: alcohol metabolic process; fructose 6-phosphate metabolic process; fructose metabolic process; glucose catabolic process; glucose metabolic process; glycolysis; hexose metabolic process; metabolic process; monosaccharide metabolic process; small molecule metabolic process

References
PMID 9278503, PMID 16738553, PMID 3158524, PMID 2953977, PMID 8346018, PMID 2975709